indeno(1,2,3-cd)pyrene
Mus musculus, Comparative Toxicogenomics Database, MeSH C041508

Indeno(1,2,3-cd)pyrene results in decreased expression of mRNA:
- Acsm3, Adamts15, Adig, Adipoq, Aldh1a2, Amy1, Angptl4, Areg, Arl4d, Arxes2, Asgr2, Baiap2l1, Bche, Bcl6, Bmal1, Bnc1, Bpifa1, C2, Cacybp, Ca14, Ca3, Ccdc80, Ccdc85a, Ccl8, Ccnjl, Cebpd, Cfd, Chordc1, Cidea, Ckmt2, Clec10a, Clec9a, Clic4, Cox7a1, Cox8b, Csrp3, Cxcl5, D9Ertd115e, Dgat2, Dnaaf10, Dnaja1, Dpt, Dvl3, Dynll1, Efemp1, Elovl6, Ephb6, Errfi1, Fabp4, Fam181b, Fibin, Gdpd2, Gfpt2, Golph3l, Gpd1, Gpm6a, Grifin, Grp, Gxylt2, Gzma, Has1, Hrc, Hsp90aa1, Hspa1a, Hspa8, Hspd1, Hsph1, Igfbp5, Ighg, Igh-VJ558, Iqsec1, Irf2bp2, Itga6, Itgb6, Jchain, Kdm1b, Kitl, Klk1, Klra15, Klra16, Klra22, Klra4, Knstrn, Lonrf3, Lpin2, Lrrn4, Mb, Mfap2, Mgat1, Mmp3, Ifi211, Mrap, Msln, Mtarc1, Muc16, Mybpc3, Myh6, Myl1, Myl4, Myl7, Nedd4, Nfil3, Oasl1, Otop1, Pals2, Pbx1, Pck1, Pde5a, Pdk4, Pdzd2, Pebp1, Penk, Pgam2, Pgap2, Plin1, Plin4, Polr1b, Popdc2, Ppp4r3b, Retn, Rora, Rprml, Rsrp1, Sbsn, Scgb2b20, Sdcbp2, Septin3, Serpina3m, Siglech, Slc10a6, Slc1a5, Slc2a4, Slc2a5, Slc5a12, Slc5a3, Sln, Smpd3, Snord123, Sox17, Stip1, Sulf1, Sult1a1, Syt1, Tff3, Thrsp, Timp1, Tmem245, Tmem45b, Tnni3, Tnnt2 (PMID 26377693)
- Trpv4, Tsc22d3, Ucp1, Upk3b, Wdr62, Wt1, Zdhhc22, Zfp628 (PMID 26377693)

Indeno(1,2,3-cd)pyrene results in increased activity of protein:
- Ahr (PMID 12371477)

Indeno(1,2,3-cd)pyrene results in increased expression of protein:
- Cyp1a1 (PMID 26377693)

Interactions in context:
- AHR protein affects the reaction [[indeno(1,2,3-cd)pyrene co-treated with Antigens, Dermatophagoides] results in increased expression of IRF4 mRNA] (PMID 36975775)
- AHR protein affects the reaction [indeno(1,2,3-cd)pyrene promotes the reaction [Antigens, Dermatophagoides results in increased expression of BCL6 mRNA]] (PMID 36975775)
- AHR protein affects the reaction [indeno(1,2,3-cd)pyrene promotes the reaction [Antigens, Dermatophagoides results in increased expression of IL21 mRNA]] (PMID 36975775)
- [indeno(1,2,3-cd)pyrene co-treated with Antigens, Dermatophagoides] results in increased expression of BATF mRNA (PMID 36975775)
- 2-methyl-2H-pyrazole-3-carboxylic acid (2-methyl-4-o-tolylazophenyl)amide inhibits the reaction [indeno(1,2,3-cd)pyrene promotes the reaction [Antigens, Dermatophagoides results in increased expression of BCL6 mRNA]] (PMID 36975775)
- indeno(1,2,3-cd)pyrene promotes the reaction [Antigens, Dermatophagoides results in increased expression of BCL6 mRNA] (PMID 36975775)
- [indeno(1,2,3-cd)pyrene co-treated with Antigens, Dermatophagoides] results in increased expression of CYP1A1 mRNA (PMID 36975775)
- 2-methyl-2H-pyrazole-3-carboxylic acid (2-methyl-4-o-tolylazophenyl)amide inhibits the reaction [indeno(1,2,3-cd)pyrene promotes the reaction [Antigens, Dermatophagoides results in increased expression of IL21 mRNA]] (PMID 36975775)
- indeno(1,2,3-cd)pyrene promotes the reaction [Antigens, Dermatophagoides results in increased expression of IL21 mRNA] (PMID 36975775)
- MAF protein affects the reaction [indeno(1,2,3-cd)pyrene promotes the reaction [Antigens, Dermatophagoides results in increased expression of IL21 mRNA]] (PMID 36975775)
- [indeno(1,2,3-cd)pyrene co-treated with Antigens, Dermatophagoides] results in increased expression of IL4 mRNA (PMID 36975775)
- MAF protein affects the reaction [[indeno(1,2,3-cd)pyrene co-treated with Antigens, Dermatophagoides] results in increased expression of IL4 mRNA] (PMID 36975775)
- 2-methyl-2H-pyrazole-3-carboxylic acid (2-methyl-4-o-tolylazophenyl)amide inhibits the reaction [[indeno(1,2,3-cd)pyrene co-treated with Antigens, Dermatophagoides] results in increased expression of IRF4 mRNA] (PMID 36975775)
- [indeno(1,2,3-cd)pyrene co-treated with Antigens, Dermatophagoides] results in increased expression of IRF4 mRNA (PMID 36975775)
- indeno(1,2,3-cd)pyrene promotes the reaction [Antigens, Dermatophagoides results in increased expression of MAF mRNA] (PMID 36975775)
- [indeno(1,2,3-cd)pyrene co-treated with Antigens, Dermatophagoides] results in increased expression of TOX2 mRNA (PMID 36975775)

Effects on cell and tissue processes:
- indeno(1,2,3-cd)pyrene results in increased DNA modification, in Lung (PMID 26377693)
- indeno(1,2,3-cd)pyrene promotes the reaction [[Antigens, Dermatophagoides results in increased leukocyte migration involved in inflammatory response] which results in increased eosinophil migration], in Lung (PMID 36975775)
- [indeno(1,2,3-cd)pyrene co-treated with Antigens, Dermatophagoides] results in increased leukocyte migration involved in inflammatory response, in Lung (PMID 36975775)
- [[indeno(1,2,3-cd)pyrene co-treated with Antigens, Dermatophagoides] results in increased leukocyte migration involved in inflammatory response] which results in increased lymphocyte migration, in Lung (PMID 36975775)
- [[indeno(1,2,3-cd)pyrene co-treated with Antigens, Dermatophagoides] results in increased leukocyte migration involved in inflammatory response] which results in increased macrophage migration, in Lung (PMID 36975775)
- indeno(1,2,3-cd)pyrene promotes the reaction [Antigens, Dermatophagoides results in increased leukocyte migration involved in inflammatory response], in Lung (PMID 36975775)
- AHR protein affects the reaction [indeno(1,2,3-cd)pyrene promotes the reaction [[Antigens, Dermatophagoides results in increased T follicular helper cell differentiation] which results in increased expression of BCL6 mRNA]], in Lung, T Follicular Helper Cells (PMID 36975775)
- AHR protein affects the reaction [indeno(1,2,3-cd)pyrene promotes the reaction [[Antigens, Dermatophagoides results in increased T follicular helper cell differentiation] which results in increased expression of IL21 mRNA]], in Lung, T Follicular Helper Cells (PMID 36975775)
- indeno(1,2,3-cd)pyrene promotes the reaction [Antigens, Dermatophagoides results in increased T follicular helper cell differentiation], in Lung, T Follicular Helper Cells (PMID 36975775)
- indeno(1,2,3-cd)pyrene promotes the reaction [[Antigens, Dermatophagoides results in increased T follicular helper cell differentiation] which results in increased expression of BATF mRNA], in Lung, T Follicular Helper Cells (PMID 36975775)
- indeno(1,2,3-cd)pyrene promotes the reaction [[Antigens, Dermatophagoides results in increased T follicular helper cell differentiation] which results in increased expression of BCL6 mRNA], in Lung, T Follicular Helper Cells (PMID 36975775)
- indeno(1,2,3-cd)pyrene promotes the reaction [[Antigens, Dermatophagoides results in increased T follicular helper cell differentiation] which results in increased expression of IL21 mRNA], in Lung, T Follicular Helper Cells (PMID 36975775)
- indeno(1,2,3-cd)pyrene promotes the reaction [[Antigens, Dermatophagoides results in increased T follicular helper cell differentiation] which results in increased expression of MAF mRNA], in Lung, T Follicular Helper Cells (PMID 36975775)
- MAF protein affects the reaction [indeno(1,2,3-cd)pyrene promotes the reaction [Antigens, Dermatophagoides results in increased T follicular helper cell differentiation]], in Lung, T Follicular Helper Cells (PMID 36975775)
- MAF protein affects the reaction [indeno(1,2,3-cd)pyrene promotes the reaction [[Antigens, Dermatophagoides results in increased T follicular helper cell differentiation] which results in increased expression of BCL6 mRNA]], in Lung, T Follicular Helper Cells (PMID 36975775)
